N-tert-butyl-alpha-(4-nitrophenyl)nitrone
Mus musculus, Comparative Toxicogenomics Database, MeSH C070322

Interactions in context:
- [Lipopolysaccharides co-treated with N-tert-butyl-alpha-(4-nitrophenyl)nitrone] results in increased expression of FTH1 protein (PMID 16777245)
